# RNF14 (ring finger protein 14)

Organism: Homo sapiens
Source: OmniPath curated transcription factor targets

Targets, with the resources that list them (1):
- CCND1 (cyclin D1): CollecTRI, TRRUST; PMID 17510080
